One subsystem of Staphylococcus aureus N315 (BioModels MODEL2007150001), a genome-scale metabolic model of Staphylococcus aureus: 6 reactions and 6 genes.
The model assigns no subsystems; reactions are grouped by the KEGG pathway of their KEGG reaction, so a group may be only a fragment of its pathway.

1. Glutathione:hydrogen-peroxide oxidoreductase, EC 1.11.1.9
   Hydrogen peroxide + 2 Glutathione <=> Glutathione disulfide + 2 H2O  (cytosol)
   Genes: SA1146 or SA2414

2. Isocitrate:NADP+ oxidoreductase (decarboxylating), EC 1.1.1.42
   Isocitrate + NADP+ <=> 2-Oxoglutarate + CO2 + NADPH + H+  (cytosol)
   Genes: SA1517

3. 6-Phospho-D-gluconate:NADP+ 2-oxidoreductase (decarboxylating), EC 1.1.1.44, 1.1.1.351
   6-Phospho-D-gluconate + NADP+ <=> D-Ribulose 5-phosphate + CO2 + NADPH + H+  (cytosol)
   Genes: SA1342

4. beta-D-Glucose-6-phosphate:NADP+ 1-oxoreductase, EC 1.1.1.49, 1.1.1.363
   beta-D-Glucose 6-phosphate + NADP+ <=> D-Glucono-1,5-lactone 6-phosphate + NADPH + H+  (cytosol)
   Genes: SA1336 or SA1336

5. glutathione hydralase (periplasmic), EC 3.4.19.13
   Glutathione + H2O <=> Cys-Gly + L-Glutamate  (cytosol)
   Genes: SA0202

6. (5-Glutamyl)-peptide:amino-acid 5-glutamyltransferase, EC 2.3.2.2
   Glutathione + L-Amino acid <=> Cys-Gly + (5-L-Glutamyl)-L-amino acid  (cytosol)
   Genes: SA0202

Genes: SA1146, SA2414, SA1517, SA1342, SA1336, SA0202

Subsystem: Glutathione metabolism